Pathway: tartrate degradation
Organism: Pseudomonas putida (Arthrobacter siderocapsulatus)

Class: Carbohydrate acid metabolism

Sub-pathway: 2-hydroxy-3-oxosuccinate from L-tartrate
Step 1 of 1: Tartrate dehydrogenase/decarboxylase, UniProt Q51945, EC 1.1.1.93, 4.1.1.73, 1.1.1.83
  tartrate + NAD(+) = 2-hydroxy-3-oxosuccinate + NADH + H(+) [RHEA:18853] PMID:2184888
  (2R,3S)-tartrate + NAD(+) = 2-hydroxy-3-oxosuccinate + NADH + H(+) [RHEA:16457] PMID:2184888
  (2R,3R)-tartrate + NAD(+) = 2-hydroxy-3-oxosuccinate + NADH + H(+) [RHEA:15209] PMID:2184888
  (2R,3R)-tartrate + H(+) = (R)-glycerate + CO2 [RHEA:13317] PMID:2184888
  (R)-malate + NAD(+) = pyruvate + CO2 + NADH [RHEA:18365] PMID:2184888
  Cofactors: Mg(2+), Mn(2+), K(+)
  Location: Cytoplasm
  Function: Has multiple catalytic activities. Apart from catalyzing the oxidation of (+)-tartrate to oxaloglycolate, also converts meso-tartrate to D-glycerate and catalyzes the oxidative decarboxylation of D-malate to pyruvate.

Sub-pathway: 2-hydroxy-3-oxosuccinate from meso-tartrate
Step 1 of 1: Tartrate dehydrogenase/decarboxylase, UniProt Q51945, EC 1.1.1.93, 4.1.1.73, 1.1.1.83
  tartrate + NAD(+) = 2-hydroxy-3-oxosuccinate + NADH + H(+) [RHEA:18853] PMID:2184888
  (2R,3S)-tartrate + NAD(+) = 2-hydroxy-3-oxosuccinate + NADH + H(+) [RHEA:16457] PMID:2184888
  (2R,3R)-tartrate + NAD(+) = 2-hydroxy-3-oxosuccinate + NADH + H(+) [RHEA:15209] PMID:2184888
  (2R,3R)-tartrate + H(+) = (R)-glycerate + CO2 [RHEA:13317] PMID:2184888
  (R)-malate + NAD(+) = pyruvate + CO2 + NADH [RHEA:18365] PMID:2184888
  Cofactors: Mg(2+), Mn(2+), K(+)
  Location: Cytoplasm
  Function: Has multiple catalytic activities. Apart from catalyzing the oxidation of (+)-tartrate to oxaloglycolate, also converts meso-tartrate to D-glycerate and catalyzes the oxidative decarboxylation of D-malate to pyruvate.

Sub-pathway: D-glycerate from L-tartrate
Step 1 of 1: Tartrate dehydrogenase/decarboxylase, UniProt Q51945, EC 1.1.1.93, 4.1.1.73, 1.1.1.83
  tartrate + NAD(+) = 2-hydroxy-3-oxosuccinate + NADH + H(+) [RHEA:18853] PMID:2184888
  (2R,3S)-tartrate + NAD(+) = 2-hydroxy-3-oxosuccinate + NADH + H(+) [RHEA:16457] PMID:2184888
  (2R,3R)-tartrate + NAD(+) = 2-hydroxy-3-oxosuccinate + NADH + H(+) [RHEA:15209] PMID:2184888
  (2R,3R)-tartrate + H(+) = (R)-glycerate + CO2 [RHEA:13317] PMID:2184888
  (R)-malate + NAD(+) = pyruvate + CO2 + NADH [RHEA:18365] PMID:2184888
  Cofactors: Mg(2+), Mn(2+), K(+)
  Location: Cytoplasm
